Regulon: CPH2 regulon
Organism: Candida albicans SC5314
Source: YEASTRACT+ (part 2 of 2)
Targets: 3218 genes: 75 with DNA binding evidence, 3195 with expression evidence, 52 with both
Sign: positive means that the factor raises the gene's expression
Systematic name: C6_00280W_A
Product: Cph2p

C6_00540W_A, C6_00550W_A, C6_00560W_A, C6_00630W_A, C6_00640C_A, C6_00680C_A, C6_00690W_A, C6_00730W_A, C6_00760W_A, C6_00800C_A, C6_00810C_A, AIP5, C6_00930C_A, AEP1, C6_01040C_A, C6_01050W_A, C6_01080C_A, C6_01090C_A, C6_01120C_A, C6_01200W_A, C6_01210W_A, C6_01220C_A, C6_01330C_A, C6_01340C_A, C6_01350W_A,
C6_01360W_A, C6_01380C_A, C6_01420C_A, C6_01460C_A, C6_01470W_A, C6_01480W_A, PMP1, C6_01550C_A, C6_01590W_A, C6_01850W_A, C6_01870C_A, C6_01880W_A, C6_01890C_A, C6_01920C_A, C6_01950C_A, C6_01960W_A, C6_01980C_A, C6_02020C_A, C6_02030C_A, SLM2, C6_02090C_A, C6_02150C_A, C6_02160W_A, C6_02190C_A, C6_02200C_A,
C6_02230W_A, C6_02250W_A, C6_02280W_A, C6_02290C_A, C6_02310W_A, C6_02350C_A, C6_02370C_A, C6_02380W_A, C6_02410W_A, C6_02420W_A, C6_02430W_A, C6_02460C_A, C6_02470W_A, C6_02480W_A, C6_02490C_A, C6_02530C_A, C6_02540C_A, C6_02550W_A, C6_02560W_A, C6_02580W_A, VPS9, C6_02640C_A, C6_02680W_A, C6_02690C_A, C6_02740W_A,
C6_02800W_A, C6_02810C_A, C6_02900C_A, C6_02940C_A, C6_02950C_A, C6_02960W_A, C6_03000C_A, C6_03070C_A, C6_03110C_A, C6_03130W_A, C6_03180C_A, EMF1, C6_03210C_A, C6_03220W_A, C6_03240W_A, C6_03260W_A, C6_03290W_A, C6_03300C_A, C6_03310W_A, C6_03320W_A, C6_03330C_A, C6_03360C_A, C6_03370W_A, C6_03380W_A, C6_03390W_A,
C6_03440W_A, C6_03460W_A, C6_03550C_A, CCZ1, C6_03600C_A, C6_03730C_A, C6_03800C_A, C6_03880W_A, C6_04050W_A, C6_04060W_A, C6_04070C_A, C6_04100W_A, C6_04110W_A, C6_04180W_A, C6_04240W_A, C6_04260C_A, C6_04300W_A, C6_04320C_A, C6_04370W_A, C6_04440C_A, C6_04450W_A, C6_04510C_A, C6_04530C_A, C7_00230W_A, C7_00450C_A,
C7_00490C_A, C7_00500W_A, CTR9, C7_00610C_A, C7_00780W_A, C7_00850W_A, C7_00910C_A, C7_00920C_A, C7_01000C_A, C7_01010W_A, C7_01020C_A, C7_01030C_A, C7_01150W_A, C7_01170C_A, C7_01210C_A, C7_01260W_A, FMP28, C7_01430C_A, C7_01490W_A, C7_01570C_A, C7_01600W_A, C7_01680C_A, MCP1, C7_01940C_A, C7_02340C_A,
C7_02600C_A, C7_02660C_A, C7_03270W_A, C7_03400C_A, C7_03480W_A, C7_03560W_A, C7_03590C_A, SDD3, C7_03850W_A, C7_04080C_A, C7_04090C_A, C7_04140C_A, C7_04210C_A, CAF16, CAG1, CAN1, CAN2, CAN3, CAT1, CAT8, CBK1, CBP1, CCC1, CCH1, CCP1,
CCW14, CDC14, CDC19, CDC20, CDC34, CDC39, CDC43, CDC50, CDR1, CDR2, CDS1, CEF3, CHC1, CHK1, CHL4, CHR1, CHS3, CHS7, CIC1, CIRT4B, CKS1, CLN3, CMP1, CNS1, CNT,
COQ3, COX15, CPA1, CPA2, CPH2, CRH11, CRH12, CRL1, CRZ1, CR_00310C_A, CR_00350W_A, CR_00370W_A, CR_00420W_A, CR_00430C_A, CR_00460C_A, CR_00710C_A, PRP40, CR_01080W_A, CR_01440C_A, CR_01550C_A, CR_01570W_A, CR_01810C_A, CR_02430C_A, CR_02570C_A, CR_02590C_A,
NUE1, CR_02770C_A, DOM34, CR_03200C_A, VHT1, CR_03660C_A, CR_03760W_A, CR_03840C_A, CR_03860C_A, CR_03940W_A, CR_03950W_A, CR_04110W_A, CR_04170W_A, CR_04220C_A, CR_04500C_A, CR_04710W_A, INO80, CR_04750W_A, CR_04760C_A, CR_04770C_A, CR_04920W_A, CR_05840W_A, CR_06040W_A, CR_06450W_A, CR_06570C_A,
CR_06790C_A, CR_07030C_A, CR_07160C_A, CR_07230W_A, CR_07470W_A, CR_07480W_A, CR_07670W_A, CR_07680C_A, CR_07830C_A, CR_07840C_A, CR_08130W_A, CR_08480C_A, CR_08880C_A, CR_08920W_A, CR_08940W_A, CR_09140C_A, CR_09350C_A, CR_09530C_A, CR_09580C_A, CR_09590W_A, CR_09620C_A, CR_09700W_A, CR_09800C_A, CR_09830W_A, GNP2,
CR_10200W_A, CR_10410C_A, CR_10470C_A, CR_10630W_A, CR_10750C_A, CSH1, CSI2, CTA4, CTM1, CUP9, CWC22, CYB2, CYB5, CYS3, CZF1, DAG7, DAK2, DAL81, DAO2, DAP1, DBP2, DBP3, DBP7, DCK1, DCW1,
DED1, DEF1, DFG5, DIP2, DLD2, DOT4, DOT5, DOT6, DPP3, DQD1, DUR32, DUR4, EAF6, ECM1, ECM17, ECM21, ECM22, EDC3, EGD1, ELF1, ELP3, EMC9, EMP46, ENA2, ENA21,
ENO1, ENP1, ENP2, ERB1, ERD1, ERG1, ERG11, ERG25, ERG3, ESA1, EST1, FAA2, FAD2, FAT1, FAV1, FAV2, FAV3, FBA1, FCA1, FCR1, FCR3, FCY2, FCY21, FCY23, FEN1,
FET3, FGR17, FGR22, FGR23, FGR44, FGR47, FLC1, FLC2, FLO8, FMP27, FMP45, FRP6, FTR2, GAC2, GAP1, GAP4, GAP5, GAP6, GAR1, GCA1, GCA2, GCN4, GCR3, GCS1, GCV1,
GDA1, GDB1, GDS1, GIR2, GLC3, GLE2, GLN1, GLN3, GLT1, GLY1, GNA1, GNP1, GNP3, GPD1, GPD2, GPH1, GPI1, GPM1, GPM2, GPX1, GRF10, GRR1, GSC1, GST3, GSY1,
GUA1, GUS1, GUT2, GZF3, HAC1, HAL21, HAL22, HAM1, HAS1, HAT1, HBR2, HCA4, HEM13, HEM14, HEM3, HGC1, HGH1, HGT18, HGT6, HIP1, HIS1, HIS5, HMS1, BIO5, HOC1,
HOM3, HOM6, HPD1, HPT1, HRR25, HRT1, HSK3, HSP21, IDP1, IFA14, IFD6, IFE2, IFG3, IHD2, ILV1, ILV2, ILV3, ILV5, ILV6, IMH3, INT1, IPK1, IRA2, ISA1, ISY1,
JIP5, KAR4, KAR5, KRE1, KRE30, KRE6, KRE9, KRR1, KTI11, KTI12, KTR4, LAC1, LAG1, LAS1, LEA1, LEU1, LEU2, LEU4, LIP1, LIP4, LMO1, LPG20, LTP1, LTV1, LYS12,
LYS14, LYS142, LYS144, LYS2, LYS22, LYS4, LYS9, MAE1, MAK16, MAK21, MAL2, MCA1, MCR1, MDM34, MDN1, MDR1, MEA1, MEC1, MED10, MED11, MED19, MED7, MET14, MET16, MET3,
MET4, MEU1, MIS12, MLP1, MNN1, MNN10, MNN14, MNN15, MNN21, MNN24, MNN45, MNT2, MNT3, MNT4, MODF, MPP10, MPT5, MRP17, MRP7, MRPL10, MRPL3, MRPL37, MRPL8, MRPS9, MRR1,
MRT4, MSB2, MSH3, MSS116, MSU1, MTG1, MUM2, MUP1, NAB3, NAG3, NAG4, NAM2, NAN1, NAR1, NAT4, NAT5, NCS2, NDT80, NEP1, NIF3, NIP1, NIP7, NOC4, NOG1, NOG2,
NOP1, NOP14, NOP15, NOP4, NOP5, NOP8, NOT5, NRG1, NSA1, NTG1, NTH1, NUP188, NUP49, NUP82, OAC1, OFD1, OLE1, OPT2, OPT3, OPY2, ORF298, OSM1, OYE2, OYE23, PAM17,
PBP2, PBR1, PCL1, PCL7, PDC11, PDE1, PDE2, PEA2, PEL1, PET127, PEX11, PEX22, PEX6, PFK1, PFK2, PGA1, PGA13, PGA18, PGA23, PGA25, PGA27, PGA32, PGA52, PGA56, PGA61,
PGK1, PGM2, PHA2, PHHB, PHO86, PHO87, PHO91, PHR1, PHR2, PHR3, PIR1, PKH3, PLB3, PLC2, PNC1, PNG2, POL5, POM152, POP2, POP3, POP4, POX1, PPT1, PRA1, PRN3,
PRO1, PRP3, PRP39, PRP45, PRS1, PSA2, PSF2, PTC2, PTC8, PTH2, PTK2, PTP2, PTP3, PTR22, PUS7, PWP2, QDR1, QDR2, RAD10, RAD52, RAS1, RAS2, RAT1, RAV2, RBF1,
RBK1, RBT4, RBT7, RCN1, REX2, REX3, RHO2, RHR2, RIM101, RIM2, RIM8, RIM9, RLI1, RLM1, RLP24, RME1, RMP1, RMS1, RMT2, RNH1, RNR22, ROA1, ROD1, ROT1, RPA12,
RPA135, RPA190, RPA34, RPB8, RPC19, RPC40, RPF2, RPG1A, RPL10, RPL10A, RPL11, RPL12, RPL13, RPL14, RPL15A, RPL16A, RPL17B, RPL18, RPL19A, RPL2, RPL20B, RPL21A, RPL23A, RPL24A, RPL25,
RPL27A, RPL28, RPL29, RPL3, RPL30, RPL32, RPL35, RPL37B, RPL38, RPL39, RPL40B, RPL42, RPL43A, RPL4B, RPL5, RPL6, RPL7, RPL82, RPL8B, RPL9B, RPO41, RPP0, RPP1A, RPP1B, RPP2A,
RPP2B, RPS1, RPS10, RPS12, RPS13, RPS14B, RPS15, RPS16A, RPS17B, RPS18, RPS19A, RPS20, RPS21, RPS21B, RPS22A, RPS23A, RPS24, RPS25B, RPS26A, RPS27, RPS28B, RPS30, RPS42, RPS4A, RPS5,
RPS6A, RPS7A, RPS8A, RPS9B, RRN11, RRNL, RRNS, RRP6, RRP9, RRS1, RSN1, RTA2, RTF1, RTS1, RVS167, RXT3, SAL6, SAM37, SAM4, SAM50, SAP1, SAP10, SAP2, SAP7, SCH9,
SDA1, SDH4, SEC2, SEC20, SEC27, SEC5, SEC8, SEC9, SEN2, SER2, SER33, SFC1, SFL1, SHM2, SIK1, SIM1, SIN3, SIW14, SKI8, SKN1, SKN2, SLD1, SLY41, SMI1, SMM1,
SNG3, SNU114, SOD2, SOF1, SOK1, SOU1, SOU2, SPB1, SPB4, SPE1, SPE3, SPR28, SRO77, SRP40, SSF1, SSN6, SSN8, SSR1, SSU81, STP1, SUI3, SUR2, SUV3, SWD3, TAF14,
TAF4, TBF1, TCC1, TEA1, TEC1, TEL1, TFB3, THI13, THI20, THI6, THR1, THR4, TIF3, TIF35, TIM21, TIM23, TNA1, TOM20, TOP1, TPI1, TPK1, TPO3, TPT1, TRA1, TRM1,
TRM2, TRP4, TRP5, TRX2, TRY3, TSM1, TSR1, TSR2, TUS1, TYE7, TYS1, UAP1, UBI3, UCF1, UGA11, UGA3, UGA32, UGA4, UGA6, ULP2, UME6, URA1, URA3, URA7, UTP15,
UTP18, UTP20, UTP21, UTP22, UTP4, UTP5, UTP9, UTR2, VPS15, VPS51, VRG4, WSC2, XOG1, XYL2, YBN5, YHB4, YHB5, YHM1, YKE2, YMC1, YML6, YPD1, YST1, YTM1, YVH1,
YWP1, ZCF18, ZCF27, ZCF3, ZCF30, ZCF31, ZCF32, ZCF35, ZCF9, ZPR1, ZRT2, ZSF1

RNA-seq analysis - WT vs TF Deletion (indirect evidence; PMID 32094252). Strain SC5314. Condition: Grown in Todd-Hewitt broth in an anaerobic chamber at 37°C for 24 hours. Transcription factor gene deletion. Genes negatively regulated (1370):
AAP1, ABP1, ABP2, ACE2, ACH1, ACS2, ADH3, ADR1, AFG1, AFG3, AGE1, AGE2, AKL1, ALD5, ALD6, ALG7, ALS3, ALT1, AMN1, AMO1, AOX1, AOX2, APG7, APL2, APN1,
ARA1, ARF2, ARL1, ARL3, ARO10, ARO8, ARO9, ARP3, ARP8, ASE1, ASF1, ASG7, ASH1, ASR1, ASR3, ATF1, ATG1, ATG15, ATO1, ATO2, ATO5, ATP16, ATP2, ATS1, AUT7,
BBC1, BGL22, BMT1, BMT5, BTS1, BUB1, BUB3, BUL1, C1_00020C_A, C1_00030C_A, C1_00090W_A, C1_00190C_A, C1_00410C_A, ATG18, C1_00460W_A, C1_00580W_A, C1_00860W_A, C1_00880W_A, C1_01040W_A, C1_01080W_A, C1_01210W_A, C1_01290C_A, C1_01300W_A, C1_01590C_A, C1_01610C_A,
C1_01630W_A, C1_01970W_A, C1_02000W_A, C1_02060W_A, C1_02320C_A, MNN44, C1_02690C_A, PMP5, RSC2, C1_02760W_A, C1_02770W_A, C1_02890C_A, ATG17, C1_02940C_A, C1_02960C_A, C1_03150C_A, C1_03270W_A, C1_03470C_A, C1_03540C_A, C1_03880C_A, CIS308, C1_03990W_A, IFD1, C1_04160C_A, RPN13,
C1_04270C_A, C1_04490W_A, C1_04980C_A, C1_05160C_A, C1_05200C_A, C1_05230W_A, C1_05250W_A, C1_05370C_A, C1_05380C_A, C1_05400C_A, C1_05440C_A, C1_05450W_A, C1_05520W_A, C1_05550C_A, C1_05690C_A, C1_05890W_A, C1_05900W_A, C1_06250W_A, C1_06320W_A, C1_06340W_A, C1_06390W_A, C1_06600W_A, C1_06620C_A, C1_06630W_A, C1_06750W_A,
C1_06770W_A, C1_06920C_A, C1_06970C_A, C1_06980C_A, C1_07010W_A, C1_07100C_A, C1_07260C_A, C1_07390W_A, C1_07480C_A, C1_07490C_A, C1_07810C_A, C1_07850C_A, C1_07860W_A, C1_07980C_A, C1_08140W_A, OSH2, YPK1, C1_08730W_A, C1_08820C_A, C1_08900W_A, C1_08930C_A, C1_09210C_A, C1_09240C_A, C1_09340C_A, RFA3,
C1_09770W_A, C1_09780C_A, HNV1, C1_10060C_A, C1_10280C_A, C1_10340W_A, GPC1, C1_10510W_A, C1_10710C_A, C1_10730W_A, C1_10750C_A, C1_11150W_A, C1_11260C_A, C1_11320C_A, C1_11510C_A, C1_11600W_A, CIS312, C1_11860W_A, C1_11940C_A, C1_11950W_A, C1_12090C_A, C1_12140W_A, C1_12150C_A, C1_12240C_A, C1_12250C_A,
C1_12740W_A, RIB7, C1_12840W_A, C1_12860C_A, C1_12880C_A, C1_13100W_A, C1_13180W_A, C1_13250W_A, C1_13290W_A, C1_13430C_A, C1_13500C_A, C1_13650C_A, C1_13810W_A, SMF13, ZMS1, APL1, C1_14050C_A, C1_14060W_A, C1_14090W_A, C1_14310W_A, C1_14320C_A, LSM5, C1_14430C_A, C1_14450C_A, RPN11,
C1_14470W_A, C1_14480W_A, C1_14500C_A, C1_14530W_A, C1_14560C_A, CIS301, C2_00350W_A, C2_00390C_A, C2_00540W_A, C2_00640W_A, C2_00700W_A, C2_00740C_A, C2_00750W_A, C2_00760C_A, C2_00900W_A, C2_00940W_A, C2_01250W_A, C2_01310W_A, RPN9, C2_01420C_A, C2_01570W_A, C2_01630W_A, C2_01650W_A, C2_01660C_A, C2_01690W_A,
C2_01730W_A, C2_01920C_A, C2_02020W_A, C2_02050C_A, C2_02170W_A, ZRT3, C2_02280W_A, C2_02390W_A, C2_02550C_A, SDH8, C2_02670C_A, C2_03020C_A, C2_03110W_A, C2_03170W_A, C2_03210W_A, C2_03500W_A, C2_03630W_A, C2_03700W_A, C2_04070C_A, C2_04100W_A, C2_04110W_A, C2_04180C_A, C2_04490W_A, C2_04830W_A, C2_04850C_A,
C2_05050C_A, C2_05060C_A, C2_05290C_A, C2_05510C_A, OSH4, C2_05980C_A, C2_06230W_A, YHC1, C2_06560W_A, C2_06710W_A, C2_06740W_A, C2_06760C_A, C2_06890C_A, C2_06930C_A, ZTA1, C2_07140W_A, C2_07410W_A, C2_07430C_A, C2_07440C_A, C2_07580W_A, C2_07720C_A, C2_07840W_A, C2_08100W_A, C2_08170W_A, C2_08380C_A,
C2_08400C_A, C2_08510W_A, C2_08580W_A, C2_08620W_A, C2_08830W_A, RPN12, C2_08950W_A, C2_08960C_A, C2_09030W_A, C2_09040W_A, C2_09100C_A, C2_09110C_A, C2_09180W_A, C2_09290W_A, C2_09480W_A, C2_09560C_A, C2_09570C_A, C2_09610W_A, C2_09620W_A, C2_09630C_A, C2_09650W_A, C2_09760W_A, COE1, C2_09800C_A, C2_09810C_A,
C2_10000C_A, C2_10020C_A, ECS1, C2_10160W_A, C2_10170C_A, C2_10200W_A, C2_10460C_A, C2_10470C_A, C2_10600W_A, C2_10670W_A, C2_10700C_A, C2_10830W_A, C2_10850C_A, C2_10860C_A, C3_00010C_A, C3_00030C_A, C3_00050C_A, C3_00130C_A, C3_00150W_A, C3_00170C_A, C3_00210C_A, C3_00400C_A, C3_00520W_A, C3_00830C_A, C3_00990C_A,
C3_01020W_A, C3_01060W_A, C3_01130C_A, C3_01590W_A, C3_01740C_A, C3_01780C_A, PMP3, C3_01940C_A, C3_01950C_A, C3_01970C_A, C3_02010C_A, C3_02060W_A, C3_02090C_A, C3_02260C_A, C3_02270W_A, C3_02290W_A, C3_02330C_A, C3_02390W_A, C3_02660W_A, C3_02720W_A, C3_02760C_A, C3_03190C_A, C3_03230C_A, DNF1, C3_03270W_A,
MSL5, C3_03370C_A, C3_03380W_A, C3_03430C_A, C3_03460C_A, C3_03530W_A, C3_03690W_A, C3_03770C_A, C3_03830W_A, C3_03860W_A, C3_03920W_A, C3_04040W_A, C3_04150W_A, C3_04310C_A, C3_04330C_A, C3_04440C_A, C3_04450C_A, C3_04540C_A, C3_04730C_A, C3_04740C_A, C3_04790W_A, C3_04840C_A, C3_04870W_A, C3_04920C_A, C3_05250C_A,
C3_05280C_A, C3_05330C_A, C3_05410W_A, C3_05430W_A, C3_05510W_A, C3_05660C_A, C3_05680W_A, C3_05840W_A, C3_05850W_A, C3_06400C_A, C3_06550C_A, C3_06600C_A, C3_06610W_A, C3_06670C_A, C3_06680C_A, C3_06690C_A, C3_06750W_A, IML3, C3_06950W_A, C3_07100C_A, C3_07130W_A, C3_07240W_A, C3_07330W_A, C3_07380W_A, C3_07430W_A,
C3_07460W_A, C3_07540C_A, C3_07580W_A, C3_07630C_A, C3_07770C_A, C3_07820W_A, C3_07840C_A, VMA6, C4_00050W_A, C4_00060W_A, C4_00070C_A, C4_00080C_A, C4_00320C_A, C4_00390W_A, C4_00410W_A, C4_00420C_A, C4_00500W_A, C4_00640W_A, C4_00680W_A, C4_00750C_A, C4_00820W_A, C4_01140C_A, C4_01280C_A, C4_01290W_A, C4_01800W_A,
C4_01840C_A, C4_02040W_A, C4_02200C_A, C4_02340W_A, C4_02400C_A, C4_02420C_A, PRE7, C4_02510W_A, C4_02520C_A, C4_02570C_A, SLX4, CAC1, C4_02690W_A, C4_02700W_A, C4_02770C_A, C4_02780W_A, C4_02920W_A, C4_02930W_A, C4_02950C_A, C4_02960W_A, MGM1, C4_03080W_A, C4_03160C_A, C4_03170W_A, C4_03190W_A,
C4_03230C_A, C4_03290W_A, CPD2, AIF1, C4_03370C_A, C4_03460C_A, C4_03500C_A, C4_03690C_A, C4_03710C_A, C4_03730C_A, C4_03760W_A, C4_03770W_A, C4_03880W_A, C4_03950C_A, C4_04010W_A, C4_04160W_A, C4_04180C_A, C4_04190C_A, C4_04200C_A, C4_04250W_A, C4_04300C_A, C4_04380C_A, C4_04440W_A, OMA1, C4_04600C_A,
C4_04750W_A, C4_04760C_A, C4_04990C_A, C4_05000W_A, C4_05160C_A, C4_05200C_A, PIS1, C4_05350W_A, C4_05400C_A, C4_05440C_A, C4_05630W_A, C4_05730W_A, C4_05790W_A, C4_06150C_A, C4_06180C_A, C4_06690C_A, C4_06910W_A, C4_07020C_A, C4_07040W_A, C4_07060W_A, C4_07080C_A, C4_07200C_A, C4_07210W_A, C4_07240W_A, C4_07260W_A,
C5_00030W_A, C5_00080C_A, C5_00090C_A, C5_00100C_A, C5_00150C_A, EIP1, C5_00350C_A, C5_00380W_A, C5_00510W_A, C5_00530W_A, UBC13, C5_00580W_A, C5_00750C_A, C5_00920W_A, C5_01230C_A, C5_01260W_A, C5_01310W_A, C5_01420W_A, C5_01880C_A, C5_01890W_A, C5_01980C_A, C5_02020C_A, C5_02040W_A, DOP1, C5_02110W_A,
C5_02190C_A, C5_02210W_A, PRE4, SRG1, C5_02390C_A, C5_02400W_A, C5_02500C_A, C5_02510C_A, C5_02730C_A, C5_02740W_A, C5_02780W_A, C5_02830W_A, C5_02850W_A, C5_03150W_A, C5_03210C_A, C5_03260C_A, C5_03490C_A, C5_03520W_A, C5_03630C_A, C5_03640W_A, C5_03700C_A, C5_03730W_A, C5_03740W_A, C5_03800W_A, C5_03960W_A,
C5_03970W_A, C5_04140W_A, C5_04260W_A, C5_04310W_A, C5_04350C_A, C5_04380C_A, C5_04420W_A, C5_04480C_A, C5_04690C_A, C5_04870W_A, C5_04920C_A, C5_05010W_A, C5_05200C_A, C5_05210W_A, C5_05350W_A, C5_05460C_A, C5_05510C_A, C6_00120W_A, C6_00920W_A, C6_01780C_A, C6_01940W_A, C6_02210W_A, C6_03570W_A, C6_03620C_A, C6_03780C_A,
C6_03950C_A, C6_03960W_A, C6_04400W_A, C6_04410C_A, C6_04420W_A, C6_04470C_A, C7_00310C_A, C7_00340C_A, C7_00350C_A, C7_00410C_A, C7_00430W_A, C7_00580C_A, C7_00590W_A, C7_00630C_A, C7_00760C_A, C7_00770W_A, KEX1, C7_01040C_A, MSC3, C7_01660C_A, C7_01670W_A, C7_01690W_A, C7_01700W_A, NSL1, C7_01930C_A,
C7_01960W_A, C7_02010C_A, C7_02080W_A, C7_02090C_A, C7_02130W_A, C7_02140W_A, C7_02170C_A, C7_02280W_A, C7_02530C_A, C7_02780W_A, C7_02960C_A, C7_03140W_A, C7_03150W_A, C7_03350C_A, C7_03380W_A, C7_03800W_A, C7_03820C_A, C7_03860W_A, C7_03970C_A, C7_04000W_A, SSQ1, C7_04070C_A, C7_04260W_A, C7_04280C_A, SYF2,
C7_04310C_A, C7_04320W_A, CAR2, CAS5, CCE1, CCS1, CCT2, CCT5, CDC10, CDC11, CDC12, CDC13, CDC21, CDC24, CDC3, CDC4, CDC42, CDC46, CDC47, CDC48, CDC54, CDC6, CDC7, CDG1, CDR11,
CEK2, CET1, CFL1, CFL2, CFL4, CHA1, CHS1, CHS5, CHT1, CIT1, CKA1, CLB4, CLG1, COI1, COQ4, COQ5, COQ6, COX11, COX17, COX19, CPH1, CPR3, CPR6, CRG1, CRZ2,
CR_00010C_A, CR_00040C_A, CR_00060C_A, CR_00090C_A, CR_00160C_A, CR_00270C_A, CR_00470W_A, CR_00600C_A, CR_00650W_A, CR_00700W_A, CAB3, CR_00990W_A, CR_01220W_A, CR_01280C_A, BIO4, BIO3, CR_02120C_A, FRK1, CR_02380C_A, CR_02390W_A, CR_02500W_A, CR_02700W_A, CR_02780W_A, CR_02800C_A, CR_03120W_A,
CR_03190C_A, CR_03220C_A, CR_03230W_A, CR_03260W_A, CR_03470W_A, CR_03480W_A, CR_03520C_A, CR_03620C_A, CR_03690W_A, CR_04150W_A, ARP5, RON1, CR_04560C_A, CR_04650W_A, CR_04680C_A, CR_04730W_A, CR_04820W_A, CR_04830C_A, CR_04850C_A, CR_04860C_A, CR_04870C_A, CR_04970C_A, CIS305, CR_05030W_A, BIR1,
CIS304, CR_05360C_A, CR_05450C_A, CR_05460W_A, CR_05500C_A, CR_05680C_A, CR_05770W_A, CR_05800C_A, CR_05860W_A, CR_05970C_A, CR_05980W_A, CR_06010W_A, CR_06020W_A, CR_06070W_A, CR_06090W_A, CR_06250W_A, CR_06260W_A, CR_06290C_A, CR_06500C_A, CR_06530W_A, CR_06580W_A, CR_06650C_A, CR_06690C_A, SPC97, CR_06820W_A,
CR_06870C_A, CR_06920W_A, CR_07120C_A, CR_07190W_A, CR_07220C_A, CR_07250C_A, CR_07260C_A, CR_07300W_A, CR_07350W_A, CR_07540C_A, CR_07780W_A, CR_07850W_A, CR_07910C_A, CR_07920W_A, CR_08040W_A, CR_08050C_A, CR_08200C_A, CR_08260C_A, CR_08270W_A, CR_08290W_A, CR_08350W_A, CR_08410W_A, CR_08420W_A, CR_08430W_A, CR_08450C_A,
CR_08520C_A, CR_08550W_A, CR_08610W_A, CR_08640C_A, CR_08710W_A, CR_08740W_A, SLP3, CR_09100C_A, CR_09240C_A, CR_09330C_A, UBC7, CR_09390C_A, CR_09440C_A, STU2, CR_09570W_A, CR_09640C_A, CR_09670C_A, CR_09750C_A, CR_09940W_A, CR_10020C_A, CR_10060W_A, CR_10230W_A, CR_10310W_A, CR_10460W_A, CR_10600C_A,
CR_10610C_A, CR_10770W_A, CR_10800C_A, CR_10810C_A, SMD1, CR_10830C_A, CSA1, CSA2, CSC25, CSH3, CSM3, CSP1, CSR1, CTA3, CTF1, CTF5, CTF8, CTN3, CUP1, CWH8, CYP5, CYT2, DAD2, DAD4, DBF4,
DCC1, DCP2, DDI1, DDR48, DEM1, DIT1, DIT2, DLD1, DLH1, DNM1, DOA1, DOA4, DOT1, DPB4, DPM1, DPM3, DSE1, DUR3, DUR35, DUT1, EBP7, ECM29, ECM7, EFH1, EHD3,
EHT1, ELC1, ENT3, ERG10, ERG20, ERG24, ERG27, ERG4, ERP5, ERV1, ERV29, ESC4, EXO70, FBP1, FCY24, FDH3, FEN12, FET31, FET99, FGR12, FGR15, FGR18, FGR29, FGR32, FGR34,
FKH2, FLO9, FLU1, FMA1, FMO1, FMO2, FOX3, FRE9, FRP1, FTH1, FTR1, FUM12, GAL1, GAL10, GAL102, GAL7, GCD6, GCN5, GCV2, GCY1, GDH2, GDI1, GEF2, GIN1, GIT1,
GIT3, GLO3, GND1, GPR1, GRE2, GRE3, GST1, GST2, GTT13, GYP1, GYP5, GYP7, GYP8, HAK1, HAL9, HAP3, HAP41, HAP42, HAP43, HCM1, HEM1, HEM15, HGT1, HGT12, HGT13,
HGT16, HGT2, HGT4, HGT7, HHT1, HHT2, HHT21, HLJ1, HMG1, HMO1, HMX1, HNT2, HOF1, HOL4, HOS1, HSE1, HSL1, HSP104, HSP12, HSP31, HSP60, HSP70, HSP78, HSP90, HST1,
HST2, HSX11, HTA1, HTA3, HTB1, HWP2, HYR1, HYU1, IDH2, IDP2, IFF6, IFK2, IFR1, IFU5, IHD1, IME2, IML2, INO1, INO2, INP51, IPK2, IQG1, IRR1, ISN1, IST1,
ITR1, ITS1, ITS2, KAR2, KAR3, KGD1, KGD2, KIC1, KIN3, KIP1, KIP2, KNS1, KRE62, KSP1, LAP41, LAT1, LDG3, LPD1, LPI9, LSC1, LSC2, LYS143, MAF1, MBF1, MCD1,
MCD4, MCM2, MDH1, MDH1-1, MDH1-3, MDL1, MEC3, MED18, MET10, MET18, MET6, MGE1, MGM101, MHP1, MIA40, MIF2, MIG1, MIH1, MIS11, MIT1, MLH1, MLH3, MNN13, MNN23, MOH1,
MPH1, MPS1, MRPL19, MRS4, MRV4, MRV5, MRV6, MSB1, MSH2, MSH6, MSN5, MTLA1, MTLALPHA2, MTM1, MUB1, MUQ1, MVD, MXR1, MYO1, MYO2, MYO5, NCE102, NCP1, NDE1, NGG1,
NHP6A, NIK1, NIP100, NOT4, NPL3, NPR1, NRG2, NUF2, OBPA, OBPALPHA, OFI1, OP4, OPI3, ORC4, ORM1, OSM2, PAM16, PAPALPHA, PCK1, PCL2, PDA1, PDB1, PDC2, PDI1, PDK2,
PDS5, PDX1, PEP7, PEP8, PEX12, PEX5, PGA19, PGA22, PGA26, PGA33, PGA37, PGA39, PGA5, PGA53, PGA6, PGA63, PGA7, PHO100, PHO114, PHO13, PHO88, PIM1, PIN3, PIR32, PLB5,
PLD1, PMS1, POB3, POL1, POL2, POL3, POL30, POL32, POR1, POT1, POT1-2, PPH3, PPR1, PPZ1, PR26, PRE1, PRE10, PRE2, PRE3, PRE5, PRE6, PRE8, PRE9, PRI2, PRK1,
PRP13, PRS, PRX1, PRY1, PSD1, PSD2, PSF1, PSF3, PST1, PST2, PST3, PTC4, PTC5, PTC6, PUP1, PUP2, PUP3, PUT1, PXP2, PYC2, RAD14, RAD16, RAD23, RAD3, RAD50,
RAD51, RAD54, RAD57, RAD6, RAD7, RAP1, RAX1, RBP1, RBR1, RBR2, RBT5, RCA1, RCK2, RCT1, RDH54, RDI1, RDN18, RDN25, RDN5, RDN58, REG1, REP1, REV3, RFA1, RFA2,
RFC4, RFC5, RFX2, RGA2, RGD3, RHD1, RHD3, RHO3, RIA1, RIB4, RIB5, RIM21, RIO2, RKI1, RNH35, RNR1, RPM2, RPN1, RPN10, RPN2, RPN3, RPN4, RPN5, RPN6, RPN7,
RPN8, RPR1, RPR2, RPT1, RPT2, RPT4, RPT5, RPT6, RTA3, RTA4, RVS161, SAM35, SAP4, SAP5, SAP6, SAP98, SBP1, SCL1, SCR1, SCW11, SEC13, SEC18, SEC23, SEC24, SEC26,
SEC4, SEC61, SEF1, SEF2, SET3, SFP1, SFT2, SGE1, SGT1, SGT2, SHE9, SHP1, SIP5, SIS1, SIT4, SIZ1, KER1, SLP2, SMC1, SMC3, SMC5, SMC6, SMD3, SMF12, SMF3,
SMI1B, SMT3, SNF1, SNF7, SNO1, SNR6, SNX4, SNZ1, SOD4, SOD5, SOD6, SOL1, SOL3, SPC2, SPC34, SPF1, SPR3, SPS20, SPT14, SRB1, SRD1, SRV2, SSA2, SSC1, SST2,
SSU1, SSY1, STB3, STB5, STE11, STE13, STE24, STF2, STI1, SUA72, SUL2, SUN41, SUT1, SVF1, SWD1, SWE1, SYS1, TAL1, TAR1, TBP1, TEF4, TEN1, TERT, TFA1, TFP1,
TFS1, THS1, TIM13, TLO11, TLO16, TLO8, TOP2, TOS4, TPM2, TPO2, TPS2, TRK1, TRM9, TRP99, TRX1, TRY6, TTR1, TUB1, TUB2, TUB4, TYR1, UBA1, UBC15, UBC4, UBC8,
UBP6, USO5, VAC8, VCX1, VID27, VMA10, VMA2, VMA8, VPS1, VPS2, VPS21, VPS27, VPS35, VPS4, VRP1, VTI1, WAL1, WOR1, WOR4, YBL053, YCG1, YCK2, YCP4, YCS4, YDC1,
YDJ1, YHB1, YIM1, YKT6, YKU80, YME1, YMX6, YOR1, YPT1, YPT52, YPT53, ZCF2, ZCF20, ZCF21, ZCF22, ZCF29, ZNC1, ZWF1, tP(UGG)2, tP(UGG)5
